An enzyme

[Reaction]
  (2E,6E)-farnesyl diphosphate = sesquithujene + diphosphate

[Reactions in KEGG]
  trans,trans-Farnesyl diphosphate <=> Sesquithujene + Diphosphate (R09902)

[Substrates]
  (2E,6E)-farnesyl diphosphate

[Products]
  sesquithujene; diphosphate

The enzyme described above: sesquithujene synthase
EC 4.2.3.102
Class: Lyases > Carbon-oxygen lyases > Acting on phosphates
Systematic name: (2E,6E)-farnesyl-diphosphate diphosphate-lyase (sesquithujene-forming)
Also called: TPS5-Del1

[Comment]
  The enzyme from Zea mays, variety Delprim, gives mainly sesquithujene with (S)-beta-bisabolene and (E)-beta-farnesene plus traces of other sesquiterpenoids, cf. EC 4.2.3.55 [(S)-beta-bisabolene synthase] and EC 4.2.3.47 (beta-farnesene synthase). It requires Mg2+ or Mn2+. The exact product ratio is dependent on which metal ion is present.

[History]
  EC 4.2.3.102 created 2012

[References]
  Kollner TG et al. The variability of sesquiterpenes emitted from two Zea mays cultivars is controlled by allelic variation of two terpene synthase genes encoding stereoselective multiple product enzymes. Plant Cell 16:1115-31 (2004) PMID:15075399
